Organism: Homo sapiens

Receptors in cell-cell communication lists:
1. L1CAM (Neural cell adhesion molecule L1): listed by CellChatDB (via LIANA), CellChatDB v2, OmniPath ligrecextra; NCAM signalling; cell-cell contact; KEGG: hsa04514

Ligand: NCAM2
Protein name: Neural cell adhesion molecule 2